Relations of Homo sapiens ANGPT2 in Comparative Toxicogenomics Database, through Pathway Commons
Pathway Commons computed the links between genes from records about chemicals. Many just mean that two genes share a chemical or a treatment in the cited papers.

ANGPT2 changes the state of AKT1 [PMID 31838054].
ANGPT2 controls expression of BAX [PMID 31838054]; BCL2 [PMID 31838054]; IFNA1 [PMID 17786339]; MKI67 [PMID 31838054].
ANGPT2 has its expression controlled by NOG [PMID 27188386].
ANGPT2 has its state changed by ALDH1A1 [PMID 17170094, 27793605]; ALDH1A2 [PMID 10862743, 12547725, 16166285, 16368932, 16818722, 16982809 and 4 more]; ALDH1A3 [PMID 16207763, 16836633, 17170094, 17473173, 17526768, 18831967 and 1 more]; CYP26A1 [PMID 17170094, 18059332]; CYP26B1 [PMID 17170094, 29379198]; HCAR2 [PMID 16386710, 17170094]; HCAR3 [PMID 16386710, 17170094]; HMOX1 [PMID 17170094, 21660147]; PPARG [PMID 17170094]; PTGDS [PMID 16386710, 17170094]; PTGS1 [PMID 16386710, 17170094]; RDH10 [PMID 16982809, 17170094]; SDR16C5 [PMID 17170094, 27793605].
ANGPT2 is affected by 17beta-estradiol [PMID 17404688, 20660070]; 5-aza-2'-deoxycytidine [PMID 21856257]; 5-fluorouracil [PMID 17786339]; Arsenic Trioxide [PMID 20458559]; Copper [PMID 19747488]; JWH-133 [PMID 26467187]; LY294002 [PMID 31838054]; Lactic Acid [PMID 30851411]; N(alpha)-methyl-L-tryptophan [PMID 31054353]; NORCANTHARIDIN [PMID 16681930]; all-trans-retinoic acid [PMID 17170094, 18922099, 21934132]; arachidonyl-2'-chloroethylamide [PMID 26467187]; aristolochic acid A [PMID 33212167]; atorvastatin [PMID 16410222]; belinostat [PMID 27188386]; benzo[a]pyrene [PMID 22228805, 22316170, 22610609]; boron molecular entity [PMID 30684454]; cadmium atom [PMID 24376830]; calcitriol [PMID 21592394, 26485663]; capsaicin [PMID 21310942]; cobalt dichloride [PMID 19320972]; copper(II) sulfate [PMID 19549813]; dioxygen [PMID 10854229]; dorsomorphin [PMID 27188386]; hydrogen peroxide [PMID 26339600].
ANGPT2 is affected by iloprost [PMID 16373414]; methamphetamine [PMID 25290377]; methotrexate [PMID 21819747]; methylmercury chloride [PMID 28001369]; nickel atom [PMID 24768652, 25583101]; panobinostat [PMID 26272509, 27188386]; phenylmercury acetate [PMID 26272509, 27188386]; progesterone [PMID 17404688, 20660070]; propranolol [PMID 31838054]; testosterone [PMID 21592394]; tetrathiomolybdate(2-) [PMID 19323979]; thalidomide [PMID 15939924]; trichostatin A [PMID 26272509, 27188386]; tris(2-butoxyethyl) phosphate [PMID 29024780]; tyrphostin AG 1478 [PMID 16373414]; valproic acid [PMID 24383497, 25979313, 29154799]; vorinostat [PMID 26272509, 27188386].